Organism: Escherichia coli K-12 MG1655
Location: Cell inner membrane; Multi-pass membrane protein
General function: Involved in transmembrane transport
Specific function: May be a sugar-cation symporter involved in sialic acid uptake

Metabolites
N-Acetylneuraminic acid

Gene Ontology
Component: cell part; integral to membrane; intrinsic to membrane; membrane part
Function: carbohydrate transmembrane transporter activity; substrate-specific transmembrane transporter activity; transmembrane transporter activity; transporter activity
Process: establishment of localization; transmembrane transport; transport

References
PMID 18245285

Protein: Putative sialic acid transporter (nanT, ECDH10B_3401, UniProt B1XHJ7); also called Sialic acid permease